AurI, O-methyltransferase (MITE MITE0000336; uniprot Q70KH3, genpept CAE02607.1)

Organism: Streptomyces thioluteus
Cluster: aureothin (MIBiG BGC0000024)
Cofactors: SAM
SAM-dependent O-methyltransferase

Reaction 1: methylation. Methylation of hydroxy group on aromatic ring in the aureothin biosynthesis pathway.
  CC(=C\c1ccc([N+](=O)[O-])cc1)/C=C(\C)CCc1oc(O)c(C)c(=O)c1C => COc1oc(CCC(C)=CC(C)=Cc2ccc([N+](=O)[O-])cc2)c(C)c(=O)c1C (O-methylation of gamma-pyrone isomer of demethylluteothin to yield luteothin.) [intermediate]
  reaction SMARTS: [#6:1]-[#6:2](-[#6:13]=[#6:14](-[#6:16]-[#6:17]-[#6:18]1:[#6:26](-[#6:27]):[#6:24](=[#8:25]):[#6:22](-[#6:23]):[#6:20](-[#8:21]):[#8:19]:1)-[#6:15])=[#6:3]-[#6:4]1:[#6:12]:[#6:11]:[#6:7](-[#7;+:8](-[#8;-:10])=[#8:9]):[#6:6]:[#6:5]:1>>[#6]-[#8:21]-[#6:20]1:[#6:22](-[#6:23]):[#6:24](=[#8:25]):[#6:26](-[#6:27]):[#6:18](-[#6:17]-[#6:16]-[#6:14](=[#6:13]-[#6:2](=[#6:3]-[#6:4]2:[#6:12]:[#6:11]:[#6:7](-[#7;+:8](-[#8;-:10])=[#8:9]):[#6:6]:[#6:5]:2)-[#6:1])-[#6:15]):[#8:19]:1
  evidence: Heterologous expression, Knock-out studies; doi:10.1021/ja102751h, doi:10.1002/cbic.200500161, doi:10.1016/j.chembiol.2003.11.009

References: doi:10.1021/ja102751h, doi:10.1002/cbic.200500161, doi:10.1016/j.chembiol.2003.11.009